Acrylamide
Caenorhabditis elegans, Comparative Toxicogenomics Database, MeSH D020106

Acrylamide affects the expression of mRNA:
- B0207.7, C06A8.6, C24H11.1, C25A8.1, C43E11.5, C55B7.3, clec-3, clec-74, col-120, col-129, col-140, col-173, col-182, col-19, col-38, col-62, col-63, col-8, cyp-13A12, D2045.5, dhs-8, dpy-8, drd-5, F27E5.5, F35C11.2, F35C11.3, F40G12.10, F42C5.5, F47B3.1, F49E11.7, F52H3.6, F54D12.1, F54H5.3, F55H12.2, F58A6.9, F58E6.5, F58G1.3, frk-1, gcs-1, gln-2, gpx-1, gskl-2, gsp-3, gsp-4, gst-1, gst-12, gst-14, gst-15, gst-16, gst-2, gst-20, gst-24, gst-3, gst-30, gst-37, gst-38, gst-4, gst-40, gst-5, gst-8, gst-9, hsp-16.49, K07F5.7, lec-7, lys-4, msp-10, msp-113, msp-142, msp-152, msp-19, msp-3, msp-31, msp-32, msp-33, msp-36, msp-40, msp-45, msp-49, msp-50, msp-51, msp-53, msp-55, msp-56, msp-57, msp-59, msp-63, msp-64, msp-65, msp-74, msp-76, msp-77, msp-78, msp-79, msp-81, nhr-169, nhr-244, nhr-265, sdz-8, sod-1, sodh-2, spe-11, srb-12, srb-13, srbc-11, srbc-70, srh-145, srh-187, srh-22, sri-27, srsx-13, srx-17, srxa-2, srz-74, ssp-10, ssp-11, ssp-16, ssp-19, ssp-31, ssq-1, ssq-4, str-108, str-145, T10G3.4, T25B9.4, ugt-10, ugt-13, ugt-2, ugt-34, ugt-48, W02B12.12, ZK1248.4, ZK809.1 (PMID 17989133)

Acrylamide results in increased activity of promoter:
- gst-4 (PMID 21633332)

Acrylamide results in increased expression of protein:
- gst-4 (PMID 17989133)
